FIH-1 hydroxylates HIF-1A at Asn-803
Structure of factor-inhibiting hypoxia-inducible factor 1: An asparaginyl hydroxylase involved in the hypoxic response pathway. Charles E. Dann, et al. Proc Natl Acad Sci U S A. 2002 Nov 26;99(24):15351-15356. PMC137720, Fig 1

FIH-1 hydroxylates HIF-1α at Asn-803. The FIH-1 active site contains Fe(II) coordinated by three protein side chains: His-199, Asp-201, and His-279. The enzyme binds 2-OG, HIF peptide substrate, and molecular oxygen to facilitate hydroxylation of the β-carbon on Asn-803 of HIF-1α. In the course of the reaction, molecular oxygen is consumed and 2-OG is converted into succinate and carbon dioxide.

Automatic matches of the figure's words to Homo sapiens gene names (unchecked): ARNT2, EPAS1, HIF3A, HIF1A, AKR1B10, ARNT
